EC 1.11.1.7: peroxidase (BRENDA) (part 6 of 10)
Reaction: 2 phenolic donor +

Protein in Sorghum bicolor: Sb03g046810 (P84516) (Moench var. Cauga 10815) [Dicko 2006]; studied in [Nnamchi 2016]
Substrates and products in Sorghum bicolor: ferulic acid + H2O2 -> ? [Dicko 2006]; indole-3-acetic acid + H2O2 -> ? [Dicko 2006]; N-acetyl-L-tyrosine + H2O2 -> ? [Dicko 2006]; N-acetyl-L-tyrosine methyl ester + H2O2 -> ? [Dicko 2006]; p-coumaric acid + H2O2 -> ? [Dicko 2006]; reduced 2,2'-azino-bis-(3-ethylbenzthiazole-6-sulfonic acid) + H2O2 -> oxidized 2,2'-azino-bis-(3-ethylbenzthiazole-6-sulfonic acid) + H2O [Dicko 2006]; 2 guaiacol + H2O2 -> 3,3'-dimethoxy-4,4'-biphenylquinone + H2O (27% of the activity with 2,4-dichlorophenol) [Nnamchi 2016]
Cofactors in Sorghum bicolor: heme (the enzyme contains a type-b heme) [Dicko 2006]; heme (enzyme contains a high-spin heme. The FeIII/FeII reduction potential is -266 mV vs normal hydrogen electrode. The gamma-heme edge shows a substrate binding site) [Nnamchi 2016]
Metals and ions in Sorghum bicolor: Ca2+ (SPC4 is activated by Ca2+. Ca2+-binding increases the protein conformational stability by raising the melting temperature from 67°C to 82°C) [Dicko 2006]; Iron (enzyme contains a high-spin heme. The FeIII/FeII reduction potential is -266 mV vs normal hydrogen electrode. The ferric enzyme binds cyanide or azide to give a low-spin species) [Nnamchi 2016]
Activators (+) in Sorghum bicolor: Ca2+ (about 8fold increase in kcat value in presence of Ca2+) [Nnamchi 2016]
KM in Sorghum bicolor: 1.6 mM for H2O2 (pH 5.5, 25°C) [Nnamchi 2016]; 1.6 mM for H2O2 (presence of Ca2+, pH 5.5, 25°C) [Nnamchi 2016]
kcat in Sorghum bicolor: 9.9 s-1 for H2O2 (pH 5.5, 25°C) [Nnamchi 2016]; 87 s-1 for H2O2 (presence of Ca2+, pH 5.5, 25°C) [Nnamchi 2016]
Source tissue in Sorghum bicolor: seed [Dicko 2006]
Post-translational modification in Sorghum bicolor: glycoprotein (SPC4 consists of two glycoforms with molecular masses of 34227 Da and 35629 Da. Sugar contents of 3.0% w/w and 6.7% w/w in glycoform I and II, respectively, and a mass of the apoprotein of 33 246 Da. The glycosylation sites of SPC4 are localized in the C-terminus part of the enzyme. Main sugar constituents of the glycan chains are fucose, mannose, xylose, and N-acetylglucosamine) [Dicko 2006]
Subunits in Sorghum bicolor: monomer (1 * 38000, SDS-PAGE) [Dicko 2006]; monomer (1 * 3428335631, MALDI-TOF-MS) [Dicko 2006]
Molecular weight in Sorghum bicolor: 32000 Da (gel filtration) [Dicko 2006]; 38000 Da (1 * 38000, SDS-PAGE) [Dicko 2006]
pH optimum in Sorghum bicolor: 3.8 (reaction with reduced 2,2'-azino-bis-(3-ethylbenzthiazole-6-sulfonic acid)) [Dicko 2006]; 5.5 (reaction with ferulic acid) [Dicko 2006]; 6.5 (reaction with N-acetyl-L-tyrosine) [Dicko 2006]
pI in Sorghum bicolor: 11 (calculated from sequence) [Dicko 2006]
pH stability in Sorghum bicolor: 3-7 (25°C, 2 h, stable) [Dicko 2006]
Thermal stability in Sorghum bicolor: 55 °C (in the absence of added CaCl2, SPC4 readily loses activity when incubated at temperatures above 55°C) [Dicko 2006]; 67 °C (Ca2+-binding increases the protein conformational stability by raising the melting temperature from 67°C to 82°C) [Dicko 2006]; 82 °C (Ca2+-binding increases the protein conformational stability by raising the melting temperature from 67°C to 82°C) [Dicko 2006]
Stability in Sorghum bicolor: Ca2+-binding increases the protein conformational stability by raising the melting temperature from 67°C to 82°C [Dicko 2006]
Crystal structure in Sorghum bicolor: to 1.27 A resolution. Metal binding sites are observed in the structure on the distal (assigned as a Na+ ion) and proximal (assigned as a Ca2+) sides of the heme [Nnamchi 2016]
Names used in Sorghum bicolor: SPC4 [Dicko 2006]

Protein in Leptogium saturninum: studied in [Liers 2011]
Substrates and products in Leptogium saturninum: 2,6-dimethoxyphenol + H2O2 -> ? + H2O (lowest specific activity) [Liers 2011]; 4-hydroxybenzoic acid + H2O2 -> ? [Liers 2011]; 4-hydroxybenzonitrile + H2O2 -> ? [Liers 2011]; 4-nitrophenol + H2O2 -> ? [Liers 2011]; adlerol + H2O2 -> ? [Liers 2011]; Azure B + H2O2 -> ? [Liers 2011]; no activity with Mn2+ at pH 4.5 and with H2O2 at pH 3.0 [Liers 2011]; NADH + H2O2 -> ? [Liers 2011]; Reactive Black 5 + H2O2 -> ? [Liers 2011]; Reactive Blue 5 + H2O2 -> ? (highest specific activity) [Liers 2011]; reduced 2,2'-azino-bis-(3-ethylbenzthiazole-6-sulfonic acid) + H2O2 -> oxidized 2,2'-azino-bis-(3-ethylbenzthiazole-6-sulfonic acid) + H2O [Liers 2011]; veratryl alcohol + H2O2 -> ? [Liers 2011]
Cofactors in Leptogium saturninum: heme [Liers 2011]
Specific activity in Leptogium saturninum: 0.03 µmol/min/mg (with Azure B as substrate, in sodium malonate or citrate buffer (50 mM, pH 4.5), temperature not specified in the publication) [Liers 2011]; 0.1 µmol/min/mg (with veratryl alcohol as substrate, in sodium malonate or citrate buffer (50 mM, pH 4.5), temperature not specified in the publication) [Liers 2011]; 0.4 µmol/min/mg (with 4-nitrophenol as substrate, in sodium malonate or citrate buffer (50 mM, pH 4.5), temperature not specified in the publication) [Liers 2011]; 0.5 µmol/min/mg (crude extract, in sodium malonate or citrate buffer (50 mM, pH 4.5), with reduced 2,2'-azino-bis-(3-ethylbenzthiazole-6-sulfonic acid) as substrate, temperature not specified in the publication) [Liers 2011]; 0.8 µmol/min/mg (with 4-hydroxybenzonitrile as substrate, in sodium malonate or citrate buffer (50 mM, pH 4.5), temperature not specified in the publication) [Liers 2011]; 5.3 µmol/min/mg (with 4-hydroxybenzoic acid as substrate, in sodium malonate or citrate buffer (50 mM, pH 4.5), temperature not specified in the publication) [Liers 2011]; 7 µmol/min/mg (with Reactive Black 5 as substrate, in sodium malonate or citrate buffer (50 mM, pH 4.5), temperature not specified in the publication) [Liers 2011]; 17 µmol/min/mg (with NADH as substrate, in sodium malonate or citrate buffer (50 mM, pH 4.5), temperature not specified in the publication) [Liers 2011]; 20 µmol/min/mg (with Reactive Blue 5 as substrate, in sodium malonate or citrate buffer (50 mM, pH 4.5), temperature not specified in the publication) [Liers 2011]; 53 µmol/min/mg (with 2,6-dimethoxyphenol as substrate, in sodium malonate or citrate buffer (50 mM, pH 4.5), temperature not specified in the publication) [Liers 2011]; 243.3 µmol/min/mg (after 486.6fold purification, in sodium malonate or citrate buffer (50 mM, pH 4.5), with reduced 2,2'-azino-bis-(3-ethylbenzthiazole-6-sulfonic acid) as substrate, temperature not specified in the publication) [Liers 2011]
Localisation in Leptogium saturninum: cytosol [Liers 2011]
Subunits in Leptogium saturninum: monomer or dimer (1 * 79000 or 2 * 42000, SDS-PAGE) [Liers 2011]
Molecular weight in Leptogium saturninum: 42000 Da (1 * 79000 or 2 * 42000, SDS-PAGE) [Liers 2011]; 79000 Da (1 * 79000 or 2 * 42000, SDS-PAGE) [Liers 2011]; 81000 Da (gel filtration) [Liers 2011]
pH range in Leptogium saturninum: 2-4 (the activity of the enzyme for ABTS ranges between 100% and 55% at pH 3.0-4.0 and for 2,6-dimethoxyphenol at pH 2.0-4.0) [Liers 2011]
Purification in Leptogium saturninum: Q Sepharose column chromatography and Mono Q column chromatography [Liers 2011]
Names used in Leptogium saturninum: POX [Liers 2011]

Protein in Neurospora crassa: heat shock and oxidative stress-induced [Machwe 2002]; studied in [Senczuk 2003]
Natural substrates and products in Neurospora crassa: is likely to be an important component of the defense arsenal against reactive oxygen species generated during hyperthermia and oxidative stress [Machwe 2002]
Substrates and products in Neurospora crassa: 2,2'-azino-bis(3-ethylbenzthiazole-6-sulfonic acid) + H2O2 -> ? [Machwe 2002]; o-dianisidine + H2O2 -> ? [Machwe 2002]; reduced 2,2'-azino-bis-(3-ethylbenzthiazole-6-sulfonic acid) + H2O2 -> oxidized 2,2'-azino-bis-(3-ethylbenzthiazole-6-sulfonic acid) + H2O [Senczuk 2003]
Inhibitors (-) in Neurospora crassa: Sodium azide (0.187 mM, more than 75% inhibition, 0.5 mM, complete inhibition, heme-containing enzyme) [Senczuk 2003]
KM in Neurospora crassa: 0.036 mM for 2,2'-azino-bis(3-ethylbenzthiazole-6-sulfonic acid) [Machwe 2002]; 0.044 mM for H2O2 [Machwe 2002]; 0.023 mM for 2,2'-azino-bis-(3-ethylbenzthiazole-6-sulfonic acid) (25°C, pH 3.5) [Senczuk 2003]; 0.055 mM for H2O2 (25°C, pH 3.5) [Senczuk 2003]
kcat in Neurospora crassa: 0.3 s-1 for H2O2 (25°C, pH 3.5) [Senczuk 2003]; 0.3 s-1 for 2,2'-azino-bis-(3-ethylbenzthiazole-6-sulfonic acid) (25°C, pH 3.5) [Senczuk 2003]
Source tissue in Neurospora crassa: mycelium (heat-shocked) [Machwe 2002]
Post-translational modification in Neurospora crassa: glycoprotein [Machwe 2002]
Molecular weight in Neurospora crassa: 90000-95000 Da (SDS-PAGE) [Machwe 2002]; 116000 Da (gel filtration) [Machwe 2002]; 133000 Da (gel filtration) [Senczuk 2003]
pH optimum in Neurospora crassa: 5 (in citrate/phosphate buffer with 2,2'-azino-bis(3-ethylbenzthiazole-6-sulfonic acid) and H2O2) [Machwe 2002]; 3.5 [Senczuk 2003]
pH range in Neurospora crassa: 2-5.5 (approx. 30% of maximal activity at pH 2.0) [Senczuk 2003]
Temperature optimum in Neurospora crassa: 48-58 °C (2-2.5fold increase in activity compared to 20°C) [Senczuk 2003]
pH stability in Neurospora crassa: 3-4 (little loss of activity) [Senczuk 2003]; 5.5 (complete loss of activity) [Senczuk 2003]
Thermal stability in Neurospora crassa: 60 °C (up to this temperature stable) [Machwe 2002]; 52 °C (no loss of activity after 20 min) [Senczuk 2003]; 58 °C (no loss of activity after 20 min) [Senczuk 2003]; 62 °C (no loss of activity after 20 min) [Senczuk 2003]; 68 °C (approx. 50% loss of activity after 20 min) [Senczuk 2003]
Purification in Neurospora crassa: Q-Sepharose, metal chelate, superose-12 [Senczuk 2003]
Names used in Neurospora crassa: constitutive peroxidase [Senczuk 2003]; CP [Senczuk 2003]

Protein in Raphanus sativus: acidic major component [Tamura 1975]; L. cv F1 Handsome Fall [Kim 2005]; Turkish black radish [Sisecioglu 2010]
Natural substrates and products in Raphanus sativus: cationic peroxidase Cs plays an important role in plant cell wall formation during seed germination [Kim 2005]
Substrates and products in Raphanus sativus: ferulic acid + H2O2 -> ? [Kim 2005]; o-coumaric acid + H2O2 -> ? [Kim 2005]; o-dianisidine + H2O2 -> ? [Kim 2005]; o-phenylenediamine + H2O2 -> ? [Kim 2005]; p-coumaric acid + H2O2 -> ? [Kim 2005]; scopoletin + H2O2 -> ? [Kim 2005]; guaiacol + H2O2 -> tetraguaiacol + H2O [Sisecioglu 2010]
KM in Raphanus sativus: 1.18 mM for o-Dianisidine [Kim 2005]; 1.27 mM for H2O2 [Kim 2005]; 0.0084 mM for H2O2 (pH 6.0, 30°C) [Sisecioglu 2010]; 0.036 mM for guaiacol (pH 6.0, 30°C) [Sisecioglu 2010]
Specific activity in Raphanus sativus: using as guaiacol substrate, the specific activity of the crude and 9.7fold enzyme is 24158.4 units/mg and 235051.6 units/mg, respectively. One unit of enzyme activity is defined as 0.01 change of absorbance at 470 nm [Sisecioglu 2010]
Source tissue in Raphanus sativus: seed (peroxidase activity in mature seed is very low. Peroxidase activity is gradually increased at 1 to 2 days after germination. The peroxidase activity reaches a peak at 3 days after germination, and then decreases from 4 to 5 day after germination) [Kim 2005]
Subunits in Raphanus sativus: x * 44000, SDS-PAGE [Kim 2005]
Molecular weight in Raphanus sativus: 44000 Da (x * 44000, SDS-PAGE) [Kim 2005]; 66000 Da (calculated from SDS-PAGE) [Sisecioglu 2010]
pH optimum in Raphanus sativus: 7 (reaction with o-dianisidine) [Kim 2005]; 6 [Sisecioglu 2010]
Temperature optimum in Raphanus sativus: 30 °C [Sisecioglu 2010]
pH stability in Raphanus sativus: 5-9 (POD is more stable at pH ranged 5.0-9.0 in 0.1 M phosphate and 0.1 M Tris/HCl buffer at the end of 8 days) [Sisecioglu 2010]
Thermal stability in Raphanus sativus: 60 °C (inactivation above this temperature) [Tamura 1975]; 60-80 °C (the enzyme remains stable at 60°C for 60 min, POD has no activity above 80°C) [Sisecioglu 2010]
Stability in Raphanus sativus: the enzyme has the highest activity in 0.1 M phosphate buffer [Sisecioglu 2010]
Purification in Raphanus sativus: ammonium sulfate precipitation, dialysis, and CM-Sephadex A-50 gel filtration [Sisecioglu 2010]
Renaturation in Raphanus sativus: reactivation on cooling to room temperature after heat inactivation at neutral pH [Tamura 1975]
Names used in Raphanus sativus: cationic peroxidase Cs [Kim 2005]; donor: hydrogen peroxide oxidoreductase [Sisecioglu 2010]; POD [Sisecioglu 2010]

Protein in Pleurotus ostreatus: studied in [Shin 1997]
Substrates and products in Pleurotus ostreatus: crystal violet + H2O2 -> ? [Shin 1997]; malachite green + H2O2 -> ? [Shin 1997]; phenol red + H2O2 -> ? [Shin 1997]; Remazol Brilliant Blue R + H2O2 -> ? [Shin 1997]; sinapic acid + H2O2 -> ? [Shin 1997]; syringic acid + H2O2 -> ? [Shin 1997]; vanillic acid + H2O2 -> ? [Shin 1997]
Inhibitors (-) in Pleurotus ostreatus: KCN (76% inhibition at 0.1 mM) [Shin 1997]; L-cysteine (94% inhibition at 0.1 mM) [Shin 1997]; Na2S2O5 (100% inhibition at 0.1 mM) [Shin 1997]; NaN3 (95% inhibition at 0.1 mM) [Shin 1997]
KM in Pleurotus ostreatus: 0.006 mM for Crystal violet [Shin 1997]; 0.011 mM for Remazol Brilliant Blue R [Shin 1997]; 0.017 mM for Phenol red [Shin 1997]; 0.021 mM for sinapinic acid [Shin 1997]; 0.028 mM for syringic acid [Shin 1997]; 0.029 mM for malachite green [Shin 1997]; 0.033 mM for H2O2 [Shin 1997]; 0.054 mM for vanillic acid [Shin 1997]
Specific activity in Pleurotus ostreatus: 6 µmol/min/mg (with Remazol Brilliant Blue R) [Shin 1997]
Localisation in Pleurotus ostreatus: extracellular [Shin 1997]
Post-translational modification in Pleurotus ostreatus: glycoprotein (38% carbohydrate by weight) [Shin 1997]
Subunits in Pleurotus ostreatus: monomer (1 * 71000, SDS-PAGE) [Shin 1997]
Molecular weight in Pleurotus ostreatus: 71000 Da (1 * 71000, SDS-PAGE) [Shin 1997]; 73000 Da (gel filtration) [Shin 1997]
pH optimum in Pleurotus ostreatus: 3-3.5 (at 25°C) [Shin 1997]
pH stability in Pleurotus ostreatus: 4-6 (stable at 30°C for 1 h) [Shin 1997]
Thermal stability in Pleurotus ostreatus: 30 °C (stable at pH 4-6 for 1 h) [Shin 1997]; 70 °C (complete inactivation) [Shin 1997]

Protein in Beta vulgaris: beet [Escribano 2002]; studied in [Rudrappa 2007]
Substrates and products in Beta vulgaris: 4-methoxy-alpha-naphthol + H2O -> ? + H2O [Escribano 2002]; 2,2'-azino-bis(3-ethylbenzothiazoline-6-sulfonic acid) + H2O2 -> ? [Rudrappa 2007]; guaiacol + H2O2 -> tetraguaiacol + H2O [Rudrappa 2007]; o-dianisidine + H2O2 -> ? [Rudrappa 2007]
Inhibitors (-) in Beta vulgaris: Periodate (completely and competitively inhibited by periodate) [Rudrappa 2007]; Sodium azide (non-competitive inhibitor) [Rudrappa 2007]
Ki in Beta vulgaris: 0.2 mM for Periodate (at 25°C in 0.2 M sodium phosphate buffer (pH 6.0)) [Rudrappa 2007]
KM in Beta vulgaris: 0.1 mM for 4-methoxy-alpha-naphthol (25°C, pH 5.5) [Escribano 2002]; 0.14 mM for H2O2 (25°C, pH 5.5) [Escribano 2002]; 0.113 mM for H2O2 (at 25°C in 0.2 M sodium phosphate buffer (pH 6.0)) [Rudrappa 2007]; 2.134 mM for o-Dianisidine (at 25°C in 0.2 M sodium phosphate buffer (pH 6.0)) [Rudrappa 2007]; 5.05 mM for fructosyl-6-phosphate alpha-Boc-L-lysine (at 25°C in 0.2 M sodium phosphate buffer (pH 6.0)) [Rudrappa 2007]; 98.61 mM for guaiacol (at 25°C in 0.2 M sodium phosphate buffer (pH 6.0)) [Rudrappa 2007]
Specific activity in Beta vulgaris: 0.67 µmol/min/mg (activity in membrane fraction) [Escribano 2002]; 8 µmol/min/mg (activity in soluble fraction) [Escribano 2002]; the enzyme from crude extract has a specific activity of 700 units the purified enzyme has a specific activity of 10500 units, one unit of enzyme activity refers to the rate of change of 1 OD per min per mg protein [Rudrappa 2007]
Localisation in Beta vulgaris: membrane [Escribano 2002]; soluble [Escribano 2002]
Source tissue in Beta vulgaris: root [Escribano 2002]; root hair [Rudrappa 2007]
Molecular weight in Beta vulgaris: 45000 Da (SDS-PAGE) [Rudrappa 2007]
pH optimum in Beta vulgaris: 5 [Rudrappa 2007]
pI in Beta vulgaris: 9 (isoelectric focusing, higher than 9.0, strongly basic isoenzyme) [Escribano 2002]
pH stability in Beta vulgaris: 3-9 (stable over a wide range at pH 3-9 with highest stability between pH 6 and 8) [Rudrappa 2007]
Thermal stability in Beta vulgaris: 70 °C (retains over 70% of the activity for 20 min at 70°C) [Rudrappa 2007]
Purification in Beta vulgaris: partially purified, ammonium sulfate, acetone [Escribano 2002]; ammonium sulfate fractionation and DEAE cellulose column chromatography [Rudrappa 2007]
Names used in Beta vulgaris: POD [Rudrappa 2007]

Protein in Citrus jambhiri: cultivar Adalia [Mohamed 2008]
Substrates and products in Citrus jambhiri: catechol + H2O2 -> ? (4.0% activity compared to guaiacol) [Mohamed 2008]; guaiacol + H2O2 -> tetraguaiacol + H2O (100% activity) [Mohamed 2008]; not active towards L-tyrosine, ascorbic acid, alpha-naphthylamine, p-aminoantipyrine, potassium ferrocyanide, potassium iodide, and NADH [Mohamed 2008]; o-dianisidine + H2O2 -> ? (93.7% activity compared to guaiacol) [Mohamed 2008]; o-phenylenediamine + H2O2 -> ? (171.7% activity compared to guaiacol) [Mohamed 2008]; pyrogallol + H2O2 -> purpurogallin + H2O (6.2% activity compared to guaiacol) [Mohamed 2008]
Metals and ions in Citrus jambhiri: Ba2+ (8% increased activity at 5 mM, at 37°C) [Mohamed 2008]; not stimulated by Co2+, Ca2+, Mn2+, and Fe2+ [Mohamed 2008]
Inhibitors (-) in Citrus jambhiri: Cu2+ (4% inhibition at 5 mM, at 37°C) [Mohamed 2008]; Hg2+ (80% inhibition at 5 mM, at 37°C) [Mohamed 2008]; Li+ (22% inhibition at 5 mM, at 37°C) [Mohamed 2008]; Ni2+ (10% inhibition at 5 mM, at 37°C) [Mohamed 2008]; Zn2+ (13% inhibition at 5 mM, at 37°C) [Mohamed 2008]
KM in Citrus jambhiri: 0.54 mM for H2O2 (in 50 mM sodium acetate buffer, at pH 5.5) [Mohamed 2008]; 2-3 mM for pyrogallol (in 50 mM sodium acetate buffer, at pH 5.5) [Mohamed 2008]; 2.85 mM for o-phenylenediamine (in 50 mM sodium acetate buffer, at pH 5.5) [Mohamed 2008]; 5 mM for guaiacol (in 50 mM sodium acetate buffer, at pH 5.5) [Mohamed 2008]; 11 mM for o-Dianisidine (in 50 mM sodium acetate buffer, at pH 5.5) [Mohamed 2008]; 125 mM for catechol (in 50 mM sodium acetate buffer, at pH 5.5) [Mohamed 2008]
Specific activity in Citrus jambhiri: the crude extract has a specific activity of 751 units/mg protein, the 37.6fold purified enzyme has a specific activity of 28261 units/mg protein 1 unit of peroxidase activity is defined as the amount of enzyme that increases the optical density 1.0 per min [Mohamed 2008]
Source tissue in Citrus jambhiri: exocarp [Mohamed 2008]
Molecular weight in Citrus jambhiri: 56000 Da (SDS-PAGE) [Mohamed 2008]
pH optimum in Citrus jambhiri: 5.5 [Mohamed 2008]
Temperature optimum in Citrus jambhiri: 40 °C [Mohamed 2008]
Thermal stability in Citrus jambhiri: 10-70 °C (stable at 10-40°C and unstable above 50°C, 70-80% of POII activity is lost at 50, 60, and 70°C after 15, 10, and 5 min of incubation, respectively) [Mohamed 2008]
Purification in Citrus jambhiri: ammonium sulfate precipitation, DEAE-cellulose chromatography, carboxymethyl-cellulose column chromatography, and Sephacryl S-200 gel filtration [Mohamed 2008]
Names used in Citrus jambhiri: cationic peroxidase [Mohamed 2008]; POII [Mohamed 2008]

Protein in Brassica rapa: Indian turnip [Dalal 2010]
Substrates and products in Brassica rapa: 2,2'-azino-bis-(3-ethylbenzthiazole-6-sulfonic acid) + H2O2 -> ? [Dalal 2010]; 3,3',5,5'-tetramethylbenzidine + H2O2 -> ? [Dalal 2010]; 4-chlorophenol + H2O2 -> ? (in the absence of polyethylene glycol, pyromellitic dianhydride-modified peroxidase converts 100% 4-chlorophenol, while at the same time, native enzyme can convert only 85%. In the presence of polyethylene glycol, pyromellitic dianhydride-modified peroxidase converts 4-chlorophenol completely in 45 min, while native TP I requires 60 min for complete conversion) [Dalal 2010]; guaiacol + H2O2 -> tetraguaiacol + H2O [Dalal 2010]; o-cresol + H2O2 -> ? [Dalal 2010]; phenol + H2O2 -> ? [Dalal 2010]
Cofactors in Brassica rapa: heme [Dalal 2010]
KM in Brassica rapa: 0.045 mM for 3,3',5,5'-tetramethylbenzidine (native enzyme, in 0.01 M phosphate buffer at pH 7.5 and 25°C) [Dalal 2010]; 0.045 mM for 3,3',5,5'-tetramethylbenzidine (pyromellitic dianhydride-modified enzyme, in 0.01 M phosphate buffer at pH 7.5 and 25°C) [Dalal 2010]; 0.14 mM for guaiacol (native enzyme, in 0.01 M phosphate buffer at pH 7.5 and 25°C) [Dalal 2010]; 0.14 mM for guaiacol (pyromellitic dianhydride-modified enzyme, in 0.01 M phosphate buffer at pH 7.5 and 25°C) [Dalal 2010]; 0.18 mM for 2,2'-azino-bis-(3-ethylbenzthiazole-6-sulfonic acid) (pyromellitic dianhydride-modified enzyme, in 0.01 M phosphate buffer at pH 7.5 and 25°C) [Dalal 2010]; 0.19 mM for 2,2'-azino-bis-(3-ethylbenzthiazole-6-sulfonic acid) (native enzyme, in 0.01 M phosphate buffer at pH 7.5 and 25°C) [Dalal 2010]; 1.1 mM for 4-Chlorophenol (pyromellitic dianhydride-modified enzyme, in 0.01 M phosphate buffer at pH 7.5 and 25°C) [Dalal 2010]; 1.12 mM for phenol (pyromellitic dianhydride-modified enzyme, in 0.01 M phosphate buffer at pH 7.5 and 25°C) [Dalal 2010]; 1.17 mM for phenol (native enzyme, in 0.01 M phosphate buffer at pH 7.5 and 25°C) [Dalal 2010]; 1.5 mM for 4-Chlorophenol (native enzyme, in 0.01 M phosphate buffer at pH 7.5 and 25°C) [Dalal 2010]; 9.1 mM for o-Cresol (pyromellitic dianhydride-modified enzyme, in 0.01 M phosphate buffer at pH 7.5 and 25°C) [Dalal 2010]; 16.7 mM for o-Cresol (native enzyme, in 0.01 M phosphate buffer at pH 7.5 and 25°C) [Dalal 2010]
Specific activity in Brassica rapa: 125 µmol/min/mg (crude extract, in 0.01 M phosphate buffer at pH 7.5 and 25°C) [Dalal 2010]; 3441 µmol/min/mg (after 28fold purification, in 0.01 M phosphate buffer at pH 7.5 and 25°C) [Dalal 2010]
Source tissue in Brassica rapa: root [Dalal 2010]
Subunits in Brassica rapa: monomer (1 * 45000, SDS-PAGE) [Dalal 2010]
Molecular weight in Brassica rapa: 45000 Da (SDS-PAGE) [Dalal 2010]
pH optimum in Brassica rapa: 5.5 (native enzyme) [Dalal 2010]
Thermal stability in Brassica rapa: 40-80 °C (the pyromellitic dianhydride-modified enzyme retains 100% activity at 40°C after 15 min, while the native enzyme loses 15% activity. At 80°C, the native enzyme loses 95% activity, while at the same time, the pyromellitic dianhydride-modified enzyme is able to retain 25% activity. The native enzyme retains 75% activity at 50°C for 15 min) [Dalal 2010]
Purification in Brassica rapa: ammonium sulfate precipitation, Con A-Sepharose column chromatography, and DEAE-cellulose column chromatography [Dalal 2010]
Names used in Brassica rapa: TP I [Dalal 2010]

Protein in Raphanus sativus var. niger: studied in [Askari 2022]
Substrates and products in Raphanus sativus var. niger: 4-aminoantipyrine + phenol + H2O2 -> quinoneimine + H2O [Askari 2022]
Activators (+) in Raphanus sativus var. niger: Mg2+ (5 mM, 123% of initial activity for isoform PRB-A. 112% of inital activity for isoform PRB-B) [Askari 2022]; Mn2+ (5 mM, 143% of initial activity for isoform PRB-A. No activation of isoform PRB-B) [Askari 2022]; Ni2+ (5 mM, 139% of initial activity for isoform PRB-A. No activation of isoform PRB-B) [Askari 2022]; Zn2+ (5 mM, 143% of initial activity for isoform PRB-A. 121% of inital activity for isoform PRB-B) [Askari 2022]
Inhibitors (-) in Raphanus sativus var. niger: azide [Askari 2022]; citrate [Askari 2022]; EDTA [Askari 2022]; guanidine hydrochloride (less than 10% activity at 1M guanidine hydrochloride) [Askari 2022]; SDS (about 75% loss of activity at 2% W/V SDS) [Askari 2022]; Urea (loss of more than 50% of its activity at 1M urea) [Askari 2022]
KM in Raphanus sativus var. niger: 0.043 mM for H2O2 (isoform PRB-A, pH 7, pH 7, 23°C) [Askari 2022]; 0.067 mM for H2O2 (isoform PRB-B, pH 7, pH 7, 23°C) [Askari 2022]; 10.63 mM for 4-aminoantipyrine (isoform PRB-A, pH 7, pH 7, 23°C) [Askari 2022]; 15.38 mM for 4-aminoantipyrine (isoform PRB-B, pH 7, pH 7, 23°C) [Askari 2022]
Specific activity in Raphanus sativus var. niger: 166.7 µmol/min/mg (pH 7, 23°C, assay mixture contains 18 mM 4-aminoantipyrine, 0.2 mM H2O2, and 85 mM phenol) [Askari 2022]
Source tissue in Raphanus sativus var. niger: root [Askari 2022]
Subunits in Raphanus sativus var. niger: x * 110000, isoform BRP-A, 1 * 97000, isoform BRP-B, SDS-PAGE [Askari 2022]
pH optimum in Raphanus sativus var. niger: 5 (isoform BRP-A) [Askari 2022]; 6 (isoform BRP-B) [Askari 2022]
Temperature optimum in Raphanus sativus var. niger: 50 °C (both isoforms BRP-A and BRP-B) [Askari 2022]
Storage in Raphanus sativus var. niger: 37°C, stable for at least 120 days [Askari 2022]; 4°C, stable for at least 120 days [Askari 2022]
Purification in Raphanus sativus var. niger: protein extraction by a combination of freeze-thawing and grinding, ultrafiltration and diafiltration, ammonium sulfate precipitation, DEAE anion-exchange chromatography, and concanavalin A affinity chromatography [Askari 2022]
Names used in Raphanus sativus var. niger: black radish peroxidase A [Askari 2022]; black radish peroxidase B [Askari 2022]; BRP-A [Askari 2022]; BRP-B [Askari 2022]

Protein in Amphitrite ornata: Q9NAV8 (Q9NAV8: isoform DHP A) [Zhao 2015]
Substrates and products in Amphitrite ornata: 2,2'-azinobis(3-ethylbenzthiazoline-6-sulfonic acid) + H2O2 -> ? + H2O [Zhao 2015]; 2,4,6-tribromophenol + H2O2 -> ? + H2O [Zhao 2015]; 2,4,6-trichlorophenol + H2O2 -> ? + H2O [Zhao 2015]
Inhibitors (-) in Amphitrite ornata: 2,4,6-tribromophenol (substrate inhibition at high concentration due to the internal binding at the distal pocket of DHP; substrate inhibition at high concentration due to the internal binding at the distal pocket of DHP) [Zhao 2015]; 2,4,6-Trichlorophenol (substrate inhibition at high concentration due to the internal binding at the distal pocket of DHP; substrate inhibition at high concentration due to the internal binding at the distal pocket of DHP) [Zhao 2015]; no substrate inhibition by 2,2'-azinobis(3-ethylbenzthiazoline-6-sulfonic acid); no substrate inhibition by 2,2'-azinobis(3-ethylbenzthiazoline-6-sulfonic acid) [Zhao 2015]
KM in Amphitrite ornata: 0.025 mM for H2O2 (2,4,6-trichlorophenol, pH 7.0, temperature not specified in the publication) [Zhao 2015]; 0.029 mM for H2O2 (2,4,6-trichlorophenol, pH 7.0, temperature not specified in the publication) [Zhao 2015]; 0.141 mM for H2O2 (cosubstrate 2,4,6-tribromophenol, pH 7.0, temperature not specified in the publication) [Zhao 2015]; 0.165 mM for H2O2 (cosubstrate 2,2'-azinobis(3-ethylbenzthiazoline-6-sulfonic acid), pH 7.0, temperature not specified in the publication) [Zhao 2015]; 0.212 mM for H2O2 (cosubstrate 2,4,6-tribromophenol, pH 7.0, temperature not specified in the publication) [Zhao 2015]; 0.229 mM for 2,4,6-Trichlorophenol (pH 7.0, temperature not specified in the publication) [Zhao 2015]; 0.312 mM for 2,4,6-tribromophenol (pH 7.0, temperature not specified in the publication) [Zhao 2015]; 0.335 mM for H2O2 (cosubstrate 2,2'-azinobis(3-ethylbenzthiazoline-6-sulfonic acid), pH 7.0, temperature not specified in the publication) [Zhao 2015]; 0.448 mM for 2,4,6-Trichlorophenol (pH 7.0, temperature not specified in the publication) [Zhao 2015]; 0.685 mM for 2,2'-azinobis(3-ethylbenzthiazoline-6-sulfonic acid) (pH 7.0, temperature not specified in the publication) [Zhao 2015]; 1.02 mM for 2,4,6-tribromophenol (pH 7.0, temperature not specified in the publication) [Zhao 2015]; 2.07 mM for 2,2'-azinobis(3-ethylbenzthiazoline-6-sulfonic acid) (pH 7.0, temperature not specified in the publication) [Zhao 2015]
kcat in Amphitrite ornata: 0.7 s-1 for 2,4,6-Trichlorophenol (pH 7.0, temperature not specified in the publication) [Zhao 2015]; 1.05 s-1 for 2,4,6-Trichlorophenol (pH 7.0, temperature not specified in the publication) [Zhao 2015]; 1.83 s-1 for 2,4,6-tribromophenol (pH 7.0, temperature not specified in the publication) [Zhao 2015]; 1.87 s-1 for 2,4,6-tribromophenol (pH 7.0, temperature not specified in the publication) [Zhao 2015]; 13.67 s-1 for 2,2'-azinobis(3-ethylbenzthiazoline-6-sulfonic acid) (pH 7.0, temperature not specified in the publication) [Zhao 2015]; 25.72 s-1 for 2,2'-azinobis(3-ethylbenzthiazoline-6-sulfonic acid) (pH 7.0, temperature not specified in the publication) [Zhao 2015]
Names used in Amphitrite ornata: dehaloperoxidase A [Zhao 2015]; dehaloperoxidase B [Zhao 2015]; DHP A [Zhao 2015]

Protein in Elizabethkingia meningoseptica: studied in [Koga 1999]
Substrates and products in Elizabethkingia meningoseptica: 2,2'-azino-bis(3-ethylbenzthiazole-6-sulfonic acid) + H2O2 -> ? [Koga 1999]; 2,4-dichlorophenol + H2O2 -> ? [Koga 1999]; 4-aminoantipyrine + H2O2 -> ? [Koga 1999]; guaiacol + H2O2 -> tetraguaiacol + H2O [Koga 1999]; N,N-diethylaniline + H2O2 -> ? [Koga 1999]; N-ethyl-N-(2-hydroxy-3-sulfopropyl)-m-toluidine + H2O2 -> ? [Koga 1999]; phenol + H2O2 -> ? [Koga 1999]
Cofactors in Elizabethkingia meningoseptica: heme (1.3 mol heme per molecule, protoheme) [Koga 1999]
Metals and ions in Elizabethkingia meningoseptica: Fe [Koga 1999]
Inhibitors (-) in Elizabethkingia meningoseptica: AlCl3 (84% inhibition at 1 mM) [Koga 1999]; HgCl2 (84% inhibition at 1 mM) [Koga 1999]; hydroxylamine (79% inhibition at 1 mM) [Koga 1999]; NaCN (50% inhibition at 10 mM) [Koga 1999]; phenylhydrazine (100% inhibition at 1 mM) [Koga 1999]; Semicarbazide (32% inhibition at 1 mM) [Koga 1999]
KM in Elizabethkingia meningoseptica: 0.0095 mM for H2O2 (at pH 5.5) [Koga 1999]
Specific activity in Elizabethkingia meningoseptica: 51 µmol/min/mg (with N-ethyl-N-(2-hydroxy-3-sulfopropyl)-m-toluidine) [Koga 1999]
Localisation in Elizabethkingia meningoseptica: intracellular [Koga 1999]
Subunits in Elizabethkingia meningoseptica: homotetramer (4 * 54000, SDS-PAGE) [Koga 1999]
Molecular weight in Elizabethkingia meningoseptica: 54000 Da (4 * 54000, SDS-PAGE) [Koga 1999]; 220000 Da (gel filtration) [Koga 1999]
pH optimum in Elizabethkingia meningoseptica: 5.5-6 [Koga 1999]
Temperature optimum in Elizabethkingia meningoseptica: 50 °C [Koga 1999]
Thermal stability in Elizabethkingia meningoseptica: 55 °C (10 min at pH 5.5, 80% activity) [Koga 1999]; 60 °C (10 min at pH 5.5, 70% activity) [Koga 1999]; 65 °C (10 min at pH 5.5, 20% activity) [Koga 1999]

References:
[Machwe 2002] Machwe, A.; Senczuk, A.M.; Kapoor, M. Induction profiles and properties of a novel stress-induced peroxidase in Neurospora crassa (2002), Mycoscience, 43, 103-111.
[Koga 1999] Koga, S.; Ogawa, J.; Choi, Y.; Shimizu, S. Novel bacterial peroxidase without catalase activity from Flavobacterium meningosepticum: purification and characterization (1999), Biochim. Biophys. Acta, 1435, 117-126.
[Shin 1997] Shin, K.S.; Oh, I.K.; Kim, C.J. Production and purification of Remazol Brilliant Blue R decolorizing peroxidase from the culture filtrate of Pleurotus ostreatus (1997), Appl. Environ. Microbiol., 63, 1744-1748.
[Tamura 1975] Tamura, Y.; Morita, Y. Thermal denaturation and regeneration of Japanese-radish peroxidase (1975), J. Biochem., 78, 561-571.
[Escribano 2002] Escribano, J.; Gandia-Herrero, F.; Caballero, N.; Pedreno, M.A. Subcellular localization and isoenzyme pattern of peroxidase and polyphenol oxidase in beet root (Beta vulgaris L.) (2002), J. Agric. Food Chem., 50, 6123-6129.
[Senczuk 2003] Senczuk, A.M.; Machwe, A.; Kapoor, M. High constitutive peroxidase activity and constitutive thermotolerance in Neurospora crassa (2003), Mycoscience, 44, 129-137.
[Dicko 2006] Dicko, M.H.; Gruppen, H.; Hilhorst, R.; Voragen, A.G.; van Berkel, W.J. Biochemical characterization of the major Sorghum grain peroxidase (2006), FEBS J., 273, 2293-2307.
[Kim 2005] Kim, S.S.; Lee, D.J. Purification and characterization of a cationic peroxidase Cs in Raphanus sativus (2005), J. Plant Physiol., 162, 609-617.
[Mohamed 2008] Mohamed, S.A.; El-Badry, M.O.; Drees, E.A.; Fahmy, A.S. Properties of a cationic peroxidase from Citrus jambhiri cv. Adalia (2008), Appl. Biochem. Biotechnol., 150, 127-137.
[Rudrappa 2007] Rudrappa, T.; Lakshmanan, V.; Kaunain, R.; Singara, N.M.; Neelwarne, B. Purification and characterization of an intracellular peroxidase from genetically transformed roots of red beet (Beta vulgaris L.) (2007), Food Chem., 105, 1312-1320.
[Dalal 2010] Dalal, S.; Gupta, M.N. Purification and characterization of a peroxidase isozyme from Indian turnip roots (2010), J. Agric. Food Chem., 58, 5545-5552.
[Sisecioglu 2010] Sisecioglu, M.; Guelcin, I.; Cankaya, M.; Atasever, A.; Sehitoglu, M.; Kaya, H.; Oezdemir, H. Purification and characterization of peroxidase from Turkish black radish (Raphanus sativus L.) (2010), J. Med. Plant Res., 4, 1187-1196.
[Liers 2011] Liers, C.; Ullrich, R.; Hofrichter, M.; Minibayeva, F.V.; Beckett, R.P. A heme peroxidase of the ascomyceteous lichen Leptogium saturninum oxidizes high-redox potential substrates (2011), Fungal Genet. Biol., 48, 1139-1145.
[Nnamchi 2016] Nnamchi, C.I.; Parkin, G.; Efimov, I.; Basran, J.; Kwon, H.; Svistunenko, D.A.; Agirre, J.; Okolo, B.N.; Moneke, A.; Nwanguma, B.C.; Moody, P.C.; Raven, E.L. Structural and spectroscopic characterisation of a heme peroxidase from sorghum (2016), J. Biol. Inorg. Chem., 21, 63-70 .
[Zhao 2015] Zhao, J.; Lu, C.; Franzen, S. Distinct enzyme-substrate interactions revealed by two dimensional kinetic comparison between dehaloperoxidase-hemoglobin and horseradish peroxidase (2015), J. Phys. Chem. B, 119, 12828-12837 .
[Askari 2022] Askari, H.; Rahimiana, A.; Aminiana, M. Purification and biochemical characterization of two anionic peroxidase isoenzymes from Raphanus sativus L. var niger roots (2022), Appl. Biochem. Biotechnol., 194, 2219-2235 .